EC 4.2.2, Acting on polysaccharides (SABIO-RK enzyme)
Class: Lyases > Carbon-oxygen lyases > Acting on polysaccharides

Reactions measured:
- Rhamnogalacturonan I <-> n Disaccharide
- Ulvan <-> Ulvan